Organism: Mus musculus

Receptors in cell-cell communication lists:
- [this ligand] (T-lymphocyte surface antigen Ly-9): listed by ConnectomeDB2025; PMID 15905546

Ligand: Ly9
Protein name: T-lymphocyte surface antigen Ly-9